Pathway: phosphatidylcholine biosynthesis
Organism: Schizosaccharomyces pombe (strain 972 / ATCC 24843) (Fission yeast)

Class: Phospholipid metabolism

Member: Phosphatidyl-N-methylethanolamine N-methyltransferase, gene cho1, UniProt O74827, EC 2.1.1.71
  a 1,2-diacyl-sn-glycero-3-phospho-N-methylethanolamine + S-adenosyl-L-methionine = a 1,2-diacyl-sn-glycero-3-phospho-N,N-dimethylethanolamine + S-adenosyl-L-homocysteine + H(+) [RHEA:32735] PMID:9755189
  a 1,2-diacyl-sn-glycero-3-phospho-N,N-dimethylethanolamine + S-adenosyl-L-methionine = a 1,2-diacyl-sn-glycero-3-phosphocholine + S-adenosyl-L-homocysteine + H(+) [RHEA:32739] PMID:9755189
  Location: Endoplasmic reticulum membrane; Multi-pass membrane protein. Mitochondrion membrane; Multi-pass membrane protein
  Function: Catalyzes the second two steps of the methylation pathway of phosphatidylcholine biosynthesis, the SAM-dependent methylation of phosphatidylmonomethylethanolamine (PMME) to phosphatidyldimethylethanolamine (PDME) and of PDME to phosphatidylcholine (PC).
  Evidence for the pathway: curator inference (PMID:9755189)
Member: Phosphatidylethanolamine N-methyltransferase, gene cho2, UniProt O74787, EC 2.1.1.17
  a 1,2-diacyl-sn-glycero-3-phosphoethanolamine + S-adenosyl-L-methionine = a 1,2-diacyl-sn-glycero-3-phospho-N-methylethanolamine + S-adenosyl-L-homocysteine + H(+) [RHEA:11164]
  Location: Endoplasmic reticulum membrane; Multi-pass membrane protein
  Function: Catalyzes the first step of the methylation pathway of phosphatidylcholine biosynthesis, the SAM-dependent methylation of phosphatidylethanolamine (PE) to phosphatidylmonomethylethanolamine (PMME).
  Evidence for the pathway: by sequence model

Sub-pathway: phosphocholine from choline
Step 1 of 1: Choline kinase, gene SPAC13G7.12c, UniProt Q10276, EC 2.7.1.32
  choline + ATP => phosphocholine + ADP + H(+) [RHEA:12837]
  Cofactors: Mg(2+)
  Location: Cytoplasm. Nucleus
  Evidence for the pathway: by similarity
